Sirpa: innate immunity interactions
Curated in InnateDB. Organism: Mus musculus.

Cd47 interacts with Sirpa (physical association). coimmunoprecipitation, aorta, PMID 18633106; surface plasmon resonance, PMID 18045614
Fyb interacts with Sirpa (physical association). coimmunoprecipitation, macrophage, bone marrow, PMID 10469599
Pik3r1 interacts with Sirpa (physical association). anti bait coimmunoprecipitation, macrophage, ascites, PMID 18471880
Ptk2b interacts with Sirpa (physical association). coimmunoprecipitation, macrophage, bone marrow, PMID 10469599
Ptpn11 interacts with Sirpa (physical association). anti bait coimmunoprecipitation, macrophage, ascites, PMID 18471880; affinity chromatography technology, PMID 15699129; affinity chromatography technology, PMID 18450421; affinity chromatography technology, PMID 11970986
Ptpn11 physically interacts with Sirpa (physical interaction). coimmunoprecipitation, macrophage, ascites, PMID 18233962
Ptpn6 interacts with Sirpa (physical association). coimmunoprecipitation, macrophage, ascites, PMID 17954568; coimmunoprecipitation, macrophage, ascites, PMID 16920950
Ptpn6 physically interacts with Sirpa (physical interaction). coimmunoprecipitation, macrophage, ascites, PMID 18233962
Shc1 interacts with Sirpa (physical association). coimmunoprecipitation, aorta, PMID 18633106
Sirpa interacts with Skap1 (physical association). coimmunoprecipitation, macrophage, bone marrow, PMID 10469599